Disease: Neurodevelopmental disorder with histone modification defect
KEGG disease H02803
Category: Congenital malformation

Epigenetic regulatory mechanisms, including histone modification, play critical roles in cell differentiation and organ development through spatial and temporal gene regulation. Many neurodevelopmental disorders caused by mutations in genes encoding components of the histone modification machinery have been reported.

Genes:
  (SHAPNS) ASXL2 (ASXL transcriptional regulator 2)
  (ODLURO) KMT2E (lysine methyltransferase 2E (inactive))
  (NEDCHF) HDAC4 (histone deacetylase 4)
  (NEDDFAC) SUPT16H (SPT16 homolog, facilitates chromatin remodeling subunit)
  (NEDSID) SETD1A (SET domain containing 1A, histone lysine methyltransferase)
  (NECRC) ZMYM2 (zinc finger MYM-type containing 2)
  (NEDFASB) KAT5 (lysine acetyltransferase 5)
  (NEDSST) KDM6B (lysine demethylase 6B)
  (NEDEHC) KDM5A (lysine demethylase 5A)
  (NEDDFL) BPTF (bromodomain PHD finger transcription factor)
  (NDNS) DOT1L (DOT1 like histone lysine methyltransferase)
  (NEDCRO) KDM2B (lysine demethylase 2B)
  (DEDDFA) TRRAP (transformation/transcription domain associated protein)

Parent group:
  Syndromic neurodevelopmental disorder

Subgroups:
  Shashi-Pena syndrome (SHAPNS)
  O'Donnell-Luria-Rodan syndrome (ODLURO)
  NED with central hypotonia and dysmorphic facies (NEDCHF)
  NED with dysmorphic facies and thin corpus callosum (NEDDFAC)
  NED with speech impairment and dysmorphic facies (NEDSID)
  NED-craniofacial syndrome with variable renal and cardiac abnormalities (NECRC)
  NED with dysmorphic facies, sleep disturbance, and brain abnormalities (NEDFASB)
  Stolerman neurodevelopmental syndrome (NEDSST)
  El Hayek-Chahrour neurodevelopmental disorder (NEDEHC)
  NED with dysmorphic facies and distal limb anomalies (NEDDFL)
  Nil-Deshwan neurodevelopmental syndrome (NDNS)
  NED with congenital cardiac defects and variable renal and ocular abnormalities (NEDCRO)
  Developmental delay with or without dysmorphic facies and autism (DEDDFA)

Classification:
  Human diseases in ICD-11 classification > 20 Developmental anomalies > LD90  Conditions with disorders of intellectual development as a relevant clinical feature

Cross-references:
  ICD-11: LD90.Y
  OMIM: 618512 619797 619480 619056 619522 618505 620820 617755 621265 621474 618454

References:
  Park J et al. The role of histone modifications: from neurodevelopment to neurodiseases. Signal Transduct Target Ther 7:217 (2022) doi:10.1038/s41392-022-01078-9
  Shashi V et al. De Novo Truncating Variants in ASXL2 Are Associated with a Unique and Recognizable Clinical Phenotype. Am J Hum Genet 99:991-999 (2016) PMID:27693232 [SHAPNS]
  O'Donnell-Luria AH et al. Heterozygous Variants in KMT2E Cause a Spectrum of Neurodevelopmental Disorders and Epilepsy. Am J Hum Genet 104:1210-1222 (2019) PMID:31079897 [ODLURO]
  Wakeling E et al. Missense substitutions at a conserved 14-3-3 binding site in HDAC4 cause a novel intellectual disability syndrome. HGG Adv 2:100015 (2021) PMID:33537682 [NEDCHF]
  Bina R et al. De novo variants in SUPT16H cause neurodevelopmental disorders associated with corpus callosum abnormalities. J Med Genet 57:461-465 (2020) PMID:31924697 [NEDDFAC]
  Singh T et al. Rare loss-of-function variants in SETD1A are associated with schizophrenia and developmental disorders. Nat Neurosci 19:571-7 (2016) PMID:26974950 [NEDSID]
  Connaughton DM et al. Mutations of the Transcriptional Corepressor ZMYM2 Cause Syndromic Urinary Tract Malformations. Am J Hum Genet 107:727-742 (2020) PMID:32891193 [NECRC]
  Humbert J et al. De Novo KAT5 Variants Cause a Syndrome with Recognizable Facial Dysmorphisms, Cerebellar Atrophy, Sleep Disturbance, and Epilepsy. Am J Hum Genet 107:564-574 (2020) PMID:32822602 [NEDFASB]
  Stolerman ES et al. Genetic variants in the KDM6B gene are associated with neurodevelopmental delays and dysmorphic features. Am J Med Genet A 179:1276-1286 (2019) PMID:31124279 [NEDSST]
  El Hayek L et al. KDM5A mutations identified in autism spectrum disorder using forward genetics. Elife 9:56883 (2020) PMID:33350388 [NEDEHC]
  Stankiewicz P et al. Haploinsufficiency of the Chromatin Remodeler BPTF Causes Syndromic Developmental and Speech Delay, Postnatal Microcephaly, and Dysmorphic Features. Am J Hum Genet 101:503-515 (2017) PMID:28942966 [NEDDFL]
  Nil Z et al. Rare de novo gain-of-function missense variants in DOT1L are associated with developmental delay and congenital anomalies. Am J Hum Genet 110:1919-1937 (2023) PMID:37827158 [NDNS]
  van Jaarsveld RH et al. Delineation of a KDM2B-related neurodevelopmental disorder and its associated DNA methylation signature. Genet Med 25:49-62 (2023) PMID:36322151 [NEDCRO]
  Cogne B et al. Missense Variants in the Histone Acetyltransferase Complex Component Gene TRRAP Cause Autism and Syndromic Intellectual Disability. Am J Hum Genet 104:530-541 (2019) PMID:30827496 [DEDDFA]
